MNXR120192: long-chain-3-hydroxyacyl-CoA dehydrogenase

Reaction: NADH + 3-oxo-(11Z)-hexadecenoyl-CoA + H(+) = (3S,11Z)-3-hydroxyhexadec-11-enoyl-CoA + NAD(+)
Mass and charge balanced.
EC numbers: 1.1.1.211 (long-chain-3-hydroxyacyl-CoA dehydrogenase)

The same reaction in each source database:
- MetaCyc RXN-16559: (3S,11Z)-3-hydroxyhexadec-11-enoyl-CoA + NAD+ <=> (11Z)-3-oxohexadecenoyl-CoA + NADH + H+
- ModelSEED rxn45732: NAD + (11Z)-(S)-3-hydroxyhexadec-11-enoyl-CoA = NADH + H+ + (11Z)-3-oxo-hexadecenoyl-CoA
